RPL36A-HNRNPH2 (Homo sapiens): relations recorded in Comparative Toxicogenomics Database

RPL36A-HNRNPH2 is affected by N(alpha)-methyl-L-tryptophan [PMID 31054353].